D-sorbitol biosynthesis I

Organisms with evidence: Arabidopsis thaliana, Escherichia coli str. K-12 substr. MG1655, Saccharomyces cerevisiae, Spinacia oleracea, Bifidobacterium bifidum, Sulfurisphaera tokodaii, Limosilactobacillus fermentum, Lactococcus lactis, Homo sapiens, Mycoplasmoides pneumoniae M129, Giardia duodenalis, Pyrococcus furiosus, Thermotoga maritima, Mycobacterium tuberculosis H37Rv, Malus domestica
Source: MetaCyc

Identifier: PWY-5054
Synonyms: D-glucitol biosynthesis I
Pathway class: Sugar Derivative Biosynthesis; Sorbitol Biosynthesis
Linked pathways: β-D-fructofuranose 6-phosphate -> sucrose biosynthesis I (from photosynthesis) -> Calvin-Benson-Bassham cycle; D-sorbitol -> D-sorbitol degradation I
Expected taxonomic range: Rosaceae

Reactions in order:
1. β-D-fructofuranose 6-phosphate <=> α-D-glucose 6-phosphate (EC 5.3.1.9; PGLUCISOM-RXN)
   enzyme: phosphoglucose isomerase [Arabidopsis thaliana], encoded by PGI1 (At4g24620); located in plastid
   enzyme: glucose-6-phosphate isomerase [Escherichia coli], encoded by pgi (b4025); inhibited by phosphoenolpyruvate (competitive), D-gluconate 6-phosphate; located in cytosol
   enzyme: phosphohexose isomerase, gene not recorded; inhibited by Hg2+, Ni2+, Sr2+, Zn2+, Cd2+, D-gluconate 6-phosphate (competitive), D-ribulose 5-phosphate (competitive), D-ribose 5-phosphate (competitive)
   enzyme: glucose-6-phosphate isomerase [Saccharomyces cerevisiae], encoded by PGI1 (YBR196C)
   enzyme: glucose-6-phosphate isomerase, gene not recorded (protein cytosolic glucose-6-phosphate isomerase)
   enzyme: glucose-6-phosphate isomerase [Spinacia oleracea], encoded by GPIS; located in cytoplasm
   enzyme: glucose-6-phosphate isomerase [Bifidobacterium bifidum], encoded by pgi
   enzyme: glucose-6-phosphate isomerase [Sulfolobus tokodaii], encoded by ST0242 (STK_02420)
   enzyme: glucose-6-phosphate isomerase [Lactobacillus fermentum], encoded by fruI (Q83XM3)
   enzyme: glucose-6-phosphate isomerase [Lactococcus lactis], encoded by pgi (LL2168)
   enzyme: glucose-6-phosphate isomerase [Homo sapiens], encoded by GPI (P06744)
   enzyme: glucose-6-phosphate isomerase [Mycoplasma pneumoniae], encoded by pgi (MPN_250); located in cytosol
   enzyme: glucose-6-phosphate isomerase [Giardia intestinalis], encoded by GL50803_9115 (E2RTY6)
   enzyme: glucose-6-phosphate isomerase [Pyrococcus furiosus], encoded by pgiA (PF0196)
   enzyme: glucose-6-phosphate isomerase [Thermotoga maritima], encoded by pgi (TM_1385)
   enzyme: glucose-6-phosphate isomerase [Mycobacterium tuberculosis], encoded by pgi (Rv0946c); located in inner membrane (sensu Actinobacteria), cytosol
2. D-glucopyranose 6-phosphate + NADPH + H+ <=> D-sorbitol 6-phosphate + NADP+ (EC 1.1.1.200; ALDOSE-6-PHOSPHATE-REDUCTASE-NADPH-RXN)
   enzyme: sorbitol-6-phosphate 1-dehydrogenase [Malus x domestica], encoded by A6PR (P28475); inhibited by ADP (competitive), ATP (competitive)
3. D-sorbitol 6-phosphate + H2O => D-sorbitol + phosphate (EC 3.1.3.50; SORBITOL-6-PHOSPHATASE-RXN)
   enzyme: sorbitol-6-phosphate phosphatase, gene not recorded; cofactors: Mg2+; inhibited by phosphate, fluoride, molybdate, vanadate, D-sorbitol (competitive)
   enzyme: sorbitol-6-phosphatase [Escherichia coli], encoded by hxpB (b1727), hxpA (b2293); located in cytosol

Genes (11): PGI1, pgi, GPIS, ST0242, fruI, GPI, GL50803_9115, pgiA, A6PR, hxpB, hxpA
